KCNQ1 macromolecular complex

Organism: Homo sapiens

Subunits
A-kinase anchor protein 9 (AKAP9, UniProt Q99996). Binds to type II regulatory subunits of protein kinase A. Scaffolding protein that assembles several protein kinases and phosphatases on the centrosome and Golgi apparatus. May be required to maintain the integrity of the Golgi apparatus. Isoform 4 is associated with the N-methyl-D-aspartate receptor and is specifically found in the neuromuscular junction (NMJ) as well as in neuronal synapses, suggesting a role in the organization of postsynaptic specializations
Potassium voltage-gated channel subfamily KQT member 1 (KCNQ1, UniProt P51787). Probably important in cardiac repolarization. Associates with KCNE1 (MinK) to form the I(Ks) cardiac potassium current. Elicits a rapidly activating, potassium-selective outward current. Muscarinic agonist oxotremorine-M strongly suppresses KCNQ1/KCNE1 current in CHO cells in which cloned KCNQ1/KCNE1 channels were coexpressed with M1 muscarinic receptors. May associate also with KCNE3 (MiRP2) to form the potassium channel that is important for cyclic AMP-stimulated intestinal secretion of chloride ions, which is reduced in cystic fibrosis and pathologically stimulated in cholera and other forms of secretory diarrhea
Serine/threonine-protein phosphatase PP1-beta catalytic subunit (PPP1CB, UniProt P62140), EC 3.1.3.16; 3.1.3.53. Protein phosphatase that associates with over 200 regulatory proteins to form highly specific holoenzymes which dephosphorylate hundreds of biological targets. Protein phosphatase (PP1) is essential for cell division, it participates in the regulation of glycogen metabolism, muscle contractility and protein synthesis. Involved in regulation of ionic conductances and long-term synaptic plasticity. Component of the PTW/PP1 phosphatase complex, which plays a role in the control of chromatin structure and cell cycle progression during the transition from mitosis into interphase.
cAMP-dependent protein kinase catalytic subunit beta (PRKACB, UniProt P22694), EC 2.7.11.11. Mediates cAMP-dependent signaling triggered by receptor binding to GPCRs. PKA activation regulates diverse cellular processes such as cell proliferation, the cell cycle, differentiation and regulation of microtubule dynamics, chromatin condensation and decondensation, nuclear envelope disassembly and reassembly, as well as regulation of intracellular transport mechanisms and ion flux. Regulates the abundance of compartmentalized pools of its regulatory subunits through phosphorylation of PJA2 which binds and ubiquitinates these subunits, leading to their subsequent proteolysis (PubMed:12420224, PubMed:21423175). Phosphorylates GPKOW which regulates its ability to bind RNA (PubMed:21880142).